Pathway figure: The metabolic pathway in C
Paper: Engineering cell factories for producing building block chemicals for bio-polymer synthesis. Yota Tsuge, et al. Microb Cell Fact. 2016;15:19. PMC4722748, Fig. 1
Candidate Homo sapiens genes, from OCR of the figure and alias matching: MAP4K3, FBP1, THADA, PCK2, TKT, CAT, PTCRA, FBXO3, SDHD, TNK2, AKR1C1

Caption: Schematic representation of the metabolic pathway in C. glutamicum for the production of building block chemicals (d-lactic acid, succinic acid, putrescine, cadaverine, and 3, 4-AHBA) for polymer synthesis. Substrate and target chemicals are presented in green and red, respectively. Heterologous genes and lines indicating the corresponding reactions are shown in blue. The deletion, overexpression, or nucleotide substitution of the genes indicated in the metabolic pathways leads to improved production of the target chemicals. Corresponding enzymes and functions are listed in Additional file : Table S1
